Possible mechanisms of MEF2 in angiogenesis and scar formation
The Role of MEF2 in Scar Formation and Angiogenesis. Rui Tao, et al. J Cosmet Dermatol. 2026 Mar 12;25(3). PMC12980053, F1

Possible mechanisms of MEF2 in angiogenesis and scar formation. The MAPK signaling pathway comprises multiple sub‐pathways, including the ERK, p38 MAPK, and JNK pathways. Among these, MEF2 is primarily associated with the ERK and p38 MAPK pathways. (1) The ERK pathway activates MEF2, which in turn stimulates downstream target genes involved in angiogenesis and contributes to the regulation of this process. (2) MEF2 participates in the crosstalk between the p38 MAPK pathway and the Wnt/β‐catenin signaling pathway, leading to the activation of downstream genes that promote the proliferation of vascular smooth muscle cells. Furthermore, the P38/MAPK pathway enhances inflammatory cell infiltration and vascular inflammatory responses through MEF2 activation, which also facilitates angiogenesis and scar formation. (3) VEGF upregulates MEF2C expression via the ERK pathway. Upon binding to its receptors, VEGF activates multiple signaling pathways, including the ERK and PI3K/Akt pathways, which collectively modulate angiogenesis. (4) MEF2A interacts with HDAC5 to form an HDAC5‐MEF2A complex. This complex inhibits MEF2‐mediated transcription of Smad7, thereby attenuating the antagonistic effect of Smad7 on Smad2/3. As a result, phosphorylation of Smad2/3 is enhanced, promoting Smad signal transduction and ultimately activating the TGF‐β/Smads pathway. This mechanism influences fibrosis and scar formation during wound healing. Abbreviation: ERK, extracellular regulated protein kinases; MEK5, mitogen‐activated protein kinase kinase 5; ERK5/BMK1, Extracellular signal‐regulated kinase 5/Big mitogen‐activated protein kinase 1

Automatic matches of the figure's words to Homo sapiens gene names (unchecked): SMAD3, SMAD2, SMAD7, CTNNB1
